Organism: Yersinia kristensenii

Sub-pathway: CO(2) and NH(3) from urea (urease route)
Step 1 of 1: Urease subunit gamma, gene ureA, UniProt Q6UR53, EC 3.5.1.5
  urea + 2 H2O + H(+) = hydrogencarbonate + 2 NH4(+) [RHEA:20557]
  Location: Cytoplasm
  Evidence for the pathway: by sequence model

Pathway: urea degradation (nitrogen metabolism) in Yersinia kristensenii.
